Pathway figure: Scheme depicting a molecular pathway by which cell-cycle-related molecules promote cell death in neurons in development and disease
Paper: Cell Cycle Molecules Define A Pathway Required For Neuron Death In Development And Disease. Lloyd A. Greene, et al. Biochim Biophys Acta. ;1772(4):392-401. PMC1885990, Figure 1
Possible Homo sapiens genes, matched automatically to the figure's text: SUV39H1, E2F4, CDK4, HDAC1

Caption: Scheme depicting a molecular pathway by which cell-cycle-related molecules promote cell death in neurons in development and disease. A. Survival conditions. Under conditions of neuron survival, p130 forms complexes with E2F4 on the promoters of genes including those encoding B- and C-Myb. p130 tethers chromatin-modifying proteins such as Suv39H1 and HDAC1 to the promoter and represses their transcription. Cdk4 is inactive and consequently p130 is hypo-phosphorylated and binds tightly to E2F4. B. Apoptotic conditions. Under apoptotic conditions, Cdk4 associates with Cyclin D and is active. This leads to hyper-phosphorylation of p130 which in turn causes it and its bound chromatin modifiers to dissociate from E2F4 and from promoters of genes including B- and C-Myb. This results in gene de-repression and elevation of cellular levels of B- and C-Myb. The Mybs bind to the promoter of the gene encoding the pro-apoptotic BH3-only protein Bim. The levels of intracellular Bim rise and it engages the core cell death machinery, promoting caspase activation and apoptosis.
